fumonisin B1 biosynthetic gene cluster (FunBGCs FBGC00095)

Organism: Fusarium fujikuroi B14
Core enzymes: HR-PKS

Genes, in cluster order
- FUM21 (ANV81280.1): transcription factor FUM21
- FUM1 (ANV81281.1): polyketide synthase FUM1
- FUM6 (ANV81282.1): cytochrome P450 monooxygenase FUM6
- FUM7 (ANV81283.1): alcohol dehydrogenase FUM7
- FUM8 (ANV81284.1): aminotransferase FUM8
- FUM3 (ANV81285.1): 2OG-Fe(II)-dependent dioxygenase FUM3
- FUM10 (ANV81286.1): CoA ligase FUM10
- FUM11 (ANV81287.1): tricarboxylate transporter FUM11
- FUM2 (ANV81288.1): cytochrome P450 monooxygenase FUM2
- FUM13 (ANV81289.1): short-chain dehydrogenase/reductase FUM13
- FUM14 (ANV81290.1): nonribosomal peptide synthetase FUM14
- FUM15 (ANV81291.1): cytochrome P450 monooxygenase FUM15
- FUM16 (ANV81292.1): CoA ligase FUM16
- FUM18 (ANV81293.1): sphingosine N-acyltransferase FUM18
- FUM19 (ANV81294.1): ABC transporter FUM19

References: PMID 27298592, doi:10.5423/PPJ.OA.12.2015.0263